Organism: Homo sapiens
Source: CORUM
Cell line: SHSY-5Y neuroblastoma cells
Purification: coimmunoprecipitation; mass spectrometry studies of complexes; pull down
Reference: PMID 23676666

Subunits (14):
- AP3B1 (adaptor related protein complex 3 subunit beta 1): AP-3 complex subunit beta-1
- ARHGEF1 (Rho guanine nucleotide exchange factor 1): Rho guanine nucleotide exchange factor 1
- ARHGEF2 (Rho/Rac guanine nucleotide exchange factor 2): Rho guanine nucleotide exchange factor 2
- CAPZA1 (capping actin protein of muscle Z-line subunit alpha 1): F-actin-capping protein subunit alpha-1
- CAPZB (capping actin protein of muscle Z-line subunit beta): F-actin-capping protein subunit beta
- CLTC (clathrin heavy chain): Clathrin heavy chain 1
- DNM2 (dynamin 2): Dynamin-2
- DOCK7 (dedicator of cytokinesis 7): Dedicator of cytokinesis protein 7
- FKBP15 (FKBP prolyl isomerase family member 15): FK506-binding protein 15
- NEDD4 (NEDD4 E3 ubiquitin protein ligase): E3 ubiquitin-protein ligase NEDD4
- PI4K2A (phosphatidylinositol 4-kinase type 2 alpha): Phosphatidylinositol 4-kinase type 2-alpha
- WASHC2A (WASH complex subunit 2A): WASH complex subunit 2A
- WASHC4 (WASH complex subunit 4): WASH complex subunit 4
- WASHC5 (WASH complex subunit 5): WASH complex subunit 5

Complex: PI4K2A-WASH complex
Two complexes, the WASH complex (an endosomal Arp2/3 activator) and the biogenesis of lysosome-related organelles complex-1 (BLOC-1), interact with and are regulated by the lipid kinase phosphatidylinositol-4-kinase type IIalpha (PI4K2A). (Novel) regulators of these complexes that copurify with PI4K2A are additionally displayed.
Functions: early endosome; WASH complex
